7(1)-hydroxychlorophyll a (cpd41199) in ModelSEED biochemistry

formula C55H72MgN4O6, charge 0; SMILES C=Cc1c(C)c2[n]3c1=CC1=[N+]4C(=Cc5c(C)c6c7[n]5[Mg-2]34[N+]3=C(C=2)[C@@H](C)[C@H](CCC(=O)OC/C=C(\C)CCC[C@H](C)CCC[C@H](C)CCCC(C)C)C3=C7C(C(=O)OC)C6=O)C(CC)=C1CO; InChIKey AJKVQKOUBHTGRS-MKSFNABCSA-N

ChEBI 83377

Formed in:
- H2O + Chlorophyll a + 2 oxidized [2Fe-2S]-[ferredoxin] <=> 2 H+ + 7(1)-hydroxychlorophyll a + 2 reduced [2Fe-2S]-[ferredoxin] (rxn53524)
Consumed in:
- NAD + 7(1)-hydroxychlorophyll a <=> NADH + H+ + chlorophyll b (rxn51743)
- NADP + 7(1)-hydroxychlorophyll a <=> NADPH + H+ + chlorophyll b (rxn51744)